Kinetic measurements of one enzymatic reaction
Agaricus bisporus: monophenol monooxygenase (EC 1.14.18.1).
  - forward direction; rate law Noncompetitive inhibition; pH 6.5, 25 °C; Hill coefficient(Urea) 5.55e-06, Ki(Urea) 3.69 ± 0.17 M, Kd(Urea) 3.34 ± 0.6 M, concentration(Urea) 0 to 8 M, concentration(unknown compound) 0.0024 mg/ml, concentration(L-Dopa) 0.00025 to 0.006 M
Agaricus bisporus: monophenol monooxygenase (EC 1.14.18.1), PPO2 (O42713). Source: Kinetic inactivation study of mushroom tyrosinase: intermediate detection by denaturants (PMID 14690249).
  - forward direction; inhibited by SDS; rate law Noncompetitive inhibition; pH 6.5, 25 °C; Kd(SDS) 0.00227 ± 9e-05 M, concentration(unknown compound) 0.0024 mg/ml, concentration(L-Dopa) 0.00025 to 0.006 M, concentration(SDS) 0 to 0.025 M, Ki(SDS) 0.00278 ± 0.00025 M
  - forward direction; inhibited by Guanidium chloride; rate law Noncompetitive inhibition; pH 6.5, 25 °C; Hill coefficient(Guanidium chloride) 1.45e-05, concentration(L-Dopa) 0.00025 to 0.006 M, Kd(Guanidium chloride) 0.87 ± 0.08 M, concentration(Guanidium chloride) 0 to 5.5 M, concentration(unknown compound) 0.004 mg/ml, Ki(Guanidium chloride) 0.84 ± 0.08 M
Agaricus bisporus: monophenol monooxygenase (EC 1.14.18.1), PPO2 (O42713). Source: Inactivation kinetics of mushroom tyrosinase by cetylpyridinium chloride (PMID 14690251).
  - forward direction; rate law Michaelis-Menten; pH 6.8, 30 °C; Km(L-Dopa) 0.000852 M, Vmax 5.45e-07 M s^-1, concentration(unknown compound) 0.004 mg/ml, concentration(L-Dopa) 0 to 0.002 M

Reaction: L-Tyrosine + O2 + L-Dopa <-> H2O + L-Dopa + Dopaquinone (SABIO-RK)